(1,3)-β-D-xylan degradation (MetaCyc pathway)

3 reactions in ModelSEED biochemistry, ordered through shared intermediates.

1. 13-BETA-D-XYLANS <=> 1-3-D-xylooligosaccharides
  endo-1,3-beta-xylanase, rxn17954; EC 3.2.1.32
2. H2O + 1-3-D-xylooligosaccharides <=> beta-D-Xylose
  beta-1,3'-xylanase, rxn17987; EC 3.2.1.72
3. H2O + 13-BETA-D-XYLANS <=> (1,3)-beta-xylobiose + (1,3)-beta-xylotriose + (1,3)-beta-xylotetraose
  unnamed reaction, rxn45273; EC 3.2.1.32

Classes: Xylan Degradation; Polysaccharide Degradation; Polymeric Compound Degradation; Glycan Pathways; Carbohydrate Degradation; Degradation/Utilization/Assimilation